Ipo4 (MGI:MGI:1923001)
GO-CAM causal activity model. Organism: Mus musculus.

Annotated activities:
- Ipo4 acts causally upstream of or within protein import into nucleus [sequence orthology: PMID 11823430]
- Ipo4 acts causally upstream of or within ribosome biogenesis [sequence orthology: PMID 11823430]